An enzyme

## Reaction
UDP-alpha-D-galactose + 1,2-diacyl-3-O-(beta-D-galactosyl)-sn-glycerol = UDP + 1,2-diacyl-3-O-[alpha-D-galactosyl-(1->6)-beta-D-galactosyl]-sn-glycerol

## Reactions in KEGG
1,2-Diacyl-3-beta-D-galactosyl-sn-glycerol + UDP-alpha-D-galactose <=> Digalactosyl-diacylglycerol + UDP (R04469)

## Substrates
UDP-alpha-D-galactose; 1,2-diacyl-3-O-(beta-D-galactosyl)-sn-glycerol

## Products
UDP; 1,2-diacyl-3-O-[alpha-D-galactosyl-(1->6)-beta-D-galactosyl]-sn-glycerol

## Pathways
Glycerolipid metabolism (map00561)
Metabolic pathways (map01100)

Name of this enzyme: digalactosyldiacylglycerol synthase
EC 2.4.1.241
Class: Transferases > Glycosyltransferases > Hexosyltransferases
Systematic name: UDP-alpha-D-galactose:1,2-diacyl-3-O-(beta-D-galactosyl)-sn-glycerol 6-alpha-galactosyltransferase
Also called: DGD1; DGD2; DGDG synthase (ambiguous); UDP-galactose-dependent DGDG synthase; UDP-galactose-dependent digalactosyldiacylglycerol synthase; UDP-galactose:MGDG galactosyltransferase; UDP-galactose:3-(beta-D-galactosyl)-1,2-diacyl-sn-glycerol 6-alpha-galactosyltransferase

## Comment
Requires Mg2+. Diacylglycerol cannot serve as an acceptor molecule for galactosylation as in the reaction catalysed by EC 2.4.1.46, monogalactosyldiacylglyerol synthase. When phosphate is limiting, phospholipids in plant membranes are reduced but these are replaced, at least in part, by the glycolipids digalactosyldiacylglycerol (DGDG) and sulfoquinovosyldiacylglycerol [3]. While both DGD1 and DGD2 are increased under phosphate-limiting conditions, DGD2 does not contribute significantly under optimal growth conditions. DGD2 is responsible for the synthesis of DGDG molecular species that are rich in C16 fatty acids at sn-1 of diacylglycerol whereas DGD1 leads to molecular species rich in C18 fatty acids [3]. The enzyme has been localized to the outer side of chloroplast envelope membranes.

## Orthologs
digalactosyldiacylglycerol synthase (DGD, K09480): Arabidopsis DGD1, DGD2

## History
EC 2.4.1.241 created 2005

## References
Kelly AA and Dormann P. DGD2, an arabidopsis gene encoding a UDP-galactose-dependent digalactosyldiacylglycerol synthase is expressed during growth under phosphate-limiting conditions. J Biol Chem 277:1166-73 (2002) PMID:11696551
Hartel H et al. DGD1-independent biosynthesis of extraplastidic galactolipids after phosphate deprivation in Arabidopsis. Proc Natl Acad Sci U S A 97:10649-54 (2000) PMID:10973486
Kelly AA et al. Disruption of the two digalactosyldiacylglycerol synthase genes DGD1 and DGD2 in Arabidopsis reveals the existence of an additional enzyme of galactolipid synthesis. Plant Cell 15:2694-706 (2003) PMID:14600212
Benning C and Ohta H. Three enzyme systems for galactoglycerolipid biosynthesis are coordinately regulated in plants. J Biol Chem 280:2397-400 (2005) PMID:15590685
